Trim38 (MGI:MGI:2684869)
GO-CAM causal activity model. Organism: Mus musculus.

Annotated activities:
- Trim38 acts causally upstream of or within positive regulation of viral genome replication [direct assay: PMID 22539786]
- Trim38 acts causally upstream of or within proteasome-mediated ubiquitin-dependent protein catabolic process [direct assay: PMID 22539786]
- Trim38 acts causally upstream of or within negative regulation of defense response to virus [mutant phenotype: PMID 22539786]
- Trim38 acts causally upstream of or within protein K48-linked ubiquitination [mutant phenotype: PMID 22539786]
- Trim38 acts causally upstream of or within regulation of interferon-beta production [direct assay: PMID 22539786]
- Trim38 has protein binding; input Azi2 [physical interaction: PMID 22539786]